# diacylglycerol diphosphate phosphatase / phosphatidate phosphatase
KEGG ortholog K18693
Symbol: DPP1, DPPL, PLPP4_5
EC: 3.6.1.75, 3.1.3.4

## Reactions catalysed
  Phosphatidate + H2O <=> 1,2-Diacyl-sn-glycerol + Orthophosphate (R02239)

## Pathways
  Glycerolipid metabolism (map00561)
  Glycerophospholipid metabolism (map00564)
  Biosynthesis of secondary metabolites (map01110)

## Modules
  Triacylglycerol biosynthesis (M00089)

## Functional classification
  Enzymes > 3. Hydrolases > 3.1  Acting on ester bonds > 3.1.3  Phosphoric-monoester hydrolases > 3.1.3.4  phosphatidate phosphatase
  Enzymes > 3. Hydrolases > 3.6  Acting on acid anhydrides > 3.6.1  In phosphorus-containing anhydrides > 3.6.1.75  diacylglycerol diphosphate phosphatase

## Genes in model organisms
  Homo sapiens (human): PLPP4, PLPP5
  Mus musculus (house mouse): Plpp4, Plpp5
  Drosophila melanogaster (fruit fly): CG12746
  Saccharomyces cerevisiae (budding yeast): DPP1, LPP1
  Arabidopsis thaliana (thale cress): LPP2, PAP1, LPP3, LPP4
  Rattus norvegicus (rat): Plpp4, Plpp5
  Danio rerio (zebrafish): plpp4, plpp5
  Schizosaccharomyces pombe (fission yeast): SPOM_SPBC409.18
  Oryza sativa japonica (Japanese rice): 4325474, 4325649, 4326857, 4339523, 4345366, 4345367, 4346680

## Cross-references
  COG: COG0671
  GO: 0000810 0008195

## References
  Han GS et al. Regulation of the Saccharomyces cerevisiae DPP1-encoded diacylglycerol pyrophosphate phosphatase by zinc. J Biol Chem 276:10126-33 (2001) doi:10.1074/jbc.M011421200
  Takeuchi M et al. Cloning and characterization of DPPL1 and DPPL2, representatives of a novel type of mammalian phosphatidate phosphatase. Gene 399:174-80 (2007) doi:10.1016/j.gene.2007.05.009
  Pierrugues O et al. Lipid phosphate phosphatases in Arabidopsis. Regulation of the AtLPP1 gene in response to stress. J Biol Chem 276:20300-8 (2001) doi:10.1074/jbc.M009726200
